Organism: Homo sapiens

Regulation collected from pathway and interaction resources:
1. STAT6 (Signal transducer and activator of transcription 6) regulates transcription of [this gene product] [PAZAR; PMID 21828071]
2. Binding partners, no direction known: PHLDA1 [HPRD, Lit-BM-17, SPIKE; PMID 11369516, 17145710]; SMAD9 [HPRD, SPIKE; PMID 15231748]; XRN1 [HPRD, SPIKE; PMID 15231747]; YWHAZ [HINT, SPIKE; PMID 15161933, 17353931, 17145710]

Intercellular roles and location: intracellular

Target: PABPC4
Identifier: Q13310
Protein name: Polyadenylate-binding protein 4